Lysine
Mus musculus, Comparative Toxicogenomics Database, MeSH D008239

Effects on cell and tissue processes:
- [Dietary Fats affects amino acid biosynthetic process] which results in decreased abundance of Lysine, in Serum (PMID 33070067)
- [endosulfan sulfate affects amino acid biosynthetic process] which results in decreased abundance of Lysine, in Serum (PMID 33070067)
- [penconazole affects amino acid biosynthetic process] which results in increased abundance of Lysine, in Liver (PMID 31733957)
- [bisphenol F affects amino acid metabolic process] which results in increased abundance of Lysine, in Liver (PMID 38685157)
- [Doxorubicin affects amino acid metabolic process] which affects the abundance of Lysine, in Serum (PMID 36587877)
- [Doxorubicin affects amino acid metabolic process] which results in increased abundance of Lysine, in Heart (PMID 36100043)
- [fuzi drug herbal co-treated with Huang Qi] affects the reaction [[Doxorubicin affects amino acid metabolic process] which affects the abundance of Lysine], in Serum (PMID 36587877)
- [Glucose affects amino acid metabolic process] which results in decreased abundance of Lysine, in Islets of Langerhans (PMID 40638403)
- Huang Qi affects the reaction [[Doxorubicin affects amino acid metabolic process] which affects the abundance of Lysine], in Serum (PMID 36587877)
- Metformin inhibits the reaction [[[sodium arsenate results in increased abundance of Arsenic] which affects amino acid metabolic process] which results in decreased abundance of Lysine], in Plasma (PMID 37759824)
- Resveratrol inhibits the reaction [[[sodium arsenate results in increased abundance of Arsenic] which affects amino acid metabolic process] which results in decreased abundance of Lysine], in Plasma (PMID 37759824)
- [[sodium arsenate results in increased abundance of Arsenic] which affects amino acid metabolic process] which results in decreased abundance of Lysine, in Plasma (PMID 37759824)
- [Tetrachlorodibenzodioxin affects amino acid metabolic process] which results in increased abundance of Lysine, in Serum (PMID 38013089)
- [Tetrachlorodibenzodioxin affects amino acid metabolic process] which results in increased abundance of Lysine, in Liver (PMID 38013089)
- [[Vehicle Emissions results in increased abundance of Particulate Matter] which affects amino acid metabolic process] which results in decreased abundance of Lysine, in Myocytes, Cardiac, Cell Line (PMID 36246901)
- [[Dronabinol co-treated with enterotoxin B, staphylococcal] affects carnitine metabolic process] which affects the abundance of Lysine, in Serum (PMID 32872332)
- [bisphenol S affects cellular response to xenobiotic stimulus] which results in increased abundance of Lysine, in Liver (PMID 30145421)
- [decabromodiphenyl ethane affects lysine metabolic process] which affects the abundance of Lysine, in Liver (PMID 35817173)
- [Endosulfan affects lysine metabolic process] which results in decreased abundance of Lysine, in Serum (PMID 30502743)
- [endosulfan sulfate affects lysine metabolic process] which results in decreased abundance of Lysine, in Serum (PMID 30502743)
- [Cadmium affects metabolic process] which results in decreased abundance of Lysine, in Lung (PMID 29656123)
- [[Vehicle Emissions results in increased abundance of Particulate Matter] which affects neurotransmitter metabolic process] which results in decreased abundance of Lysine, in Frontal Lobe (PMID 38056096)
- [[geniposide results in increased abundance of genipin] which results in increased peptidyl-lysine modification] results in increased abundance of [genipin binds to Lysine], in Liver (PMID 39914502)
- [[geniposide results in increased abundance of geniposide metabolite] which results in increased peptidyl-lysine modification] results in increased abundance of [genipin binds to Lysine], in Liver (PMID 39914502)
- [triptolide affects regulation of metabolic process] which results in increased abundance of Lysine metabolite, in Liver (PMID 32835833)
- [diosbulbin B results in increased response to chemical] which results in decreased abundance of Lysine, in Liver (PMID 32148032)
